RHEA:71655: an N-(ADP-alpha-D-ribosyl)-thymidine in DNA + H2O = a thymidine in DNA + ADP-D-ribose

Participants:
- an N-(ADP-alpha-D-ribosyl)-thymidine in DNA: GENERIC:18051; reactive part N-(ADP-alpha-D-ribosyl)-dTMP residue (CHEBI:191199)
- H2O [water]: CHEBI:15377; formula H2O, charge 0; SMILES O
- a thymidine in DNA: GENERIC:13556; reactive part dTMP residue (CHEBI:137386)
- ADP-D-ribose [ADP-D-ribose(2−)]: CHEBI:57967; formula C15H21N5O14P2, charge -2; SMILES Nc1ncnc2c1ncn2[C@@H]1O[C@H](COP(=O)([O-])OP(=O)([O-])OC[C@H]2OC(O)[C@H](O)[C@@H]2O)[C@@H](O)[C@H]1O
Reaction SMILES (left to right): *O[C@H]1C[C@H](N2C=C(C)C(=O)N([C@H]3O[C@H](COP(=O)([O-])OP(=O)([O-])OC[C@H]4O[C@@H](N5C=NC6=C5N=CN=C6N)[C@H](O)[C@@H]4O)[C@@H](O)[C@H]3O)C2=O)O[C@@H]1COP(*)(=O)[O-].[H]O[H]>>*O[C@H]1C[C@H](N2C=C(C)C(=O)NC2=O)O[C@@H]1COP(*)(=O)[O-].NC1=C2/N=C\N([C@@H]3O[C@H](COP(=O)([O-])OP(=O)([O-])OC[C@H]4OC(O)[C@H](O)[C@@H]4O)[C@@H](O)[C@H]3O)C2=NC=N1
Status: approved, chemically balanced.

Enzymes curated in Swiss-Prot (5 proteins, 5 organisms):
- Mycobacterium tuberculosis (strain ATCC 25618 / H37Rv): darG, DNA ADP-ribosyl glycohydrolase (O53605; physiological direction left-to-right; experimental; PMID:27939941, PMID:34408320)
- Escherichia coli O127:H6 (strain E2348/69 / EPEC): darG, DNA ADP-ribosyl glycohydrolase (B7UP19; physiological direction left-to-right; PMID:32023456, PMID:34408320)
- Mycobacterium bovis (strain BCG / Pasteur 1173P2): darG, DNA ADP-ribosyl glycohydrolase (A0A0H3M776; physiological direction left-to-right)
- Thermosipho africanus (strain H17ap60334): darTG, DNA ADP-ribosyl transferase-DNA ADP-ribosyl glycohydrolase fusion protein (K2PFJ6; physiological direction left-to-right)
- Thermus aquaticus (strain ATCC BAA-2747 / Y51MC23): darG, DNA ADP-ribosyl glycohydrolase (P0DV57; physiological direction left-to-right; PMID:27939941)

Literature: PMID:27939941, PMID:32023456
